Organism: Streptococcus pyogenes serotype M2 (strain MGAS10270)

Sub-pathway: N-formimidoyl-L-glutamate from L-histidine
Step 3 of 3: Imidazolonepropionase, gene hutI (MGAS10270_Spy1836), UniProt Q1JEK8, EC 3.5.2.7
  4-imidazolone-5-propanoate + H2O = N-formimidoyl-L-glutamate [RHEA:23660]
  Cofactors: Zn(2+), Fe(3+)
  Location: Cytoplasm
  Evidence for the pathway: by sequence model

Sub-pathway: L-glutamate from N-formimidoyl-L-glutamate (hydrolase route)
Step 1 of 1: Formimidoylglutamase, gene hutG (MGAS10270_Spy1844), UniProt Q1JEK0, EC 3.5.3.8
  N-formimidoyl-L-glutamate + H2O = formamide + L-glutamate [RHEA:22492]
  Cofactors: Mn(2+)
  Function: Catalyzes the conversion of N-formimidoyl-L-glutamate to L-glutamate and formamide.
  Evidence for the pathway: by sequence model

Pathway: L-histidine degradation into L-glutamate (amino-acid degradation) in Streptococcus pyogenes serotype M2 (strain MGAS10270).
